Organism: Homo sapiens

Complexes listed under this subunit:
1. [this subunit] x3 [PDB; PDB:2ux2, PDB:8cn6]

Subunit: CD59